MNXR207323: reaction in the MetaNetX namespace

Reaction: (S)-carnitine [side 1] + (6Z,9Z,12Z)-octadecatrienoate [side 2] = (S)-carnitine [side 2] + (6Z,9Z,12Z)-octadecatrienoate [side 1]
Mass and charge balanced. Transport between compartments.

The same reaction in each source database:
- VMH r2512: L-Carnitine [cytosol] + gamma-linolenate [endoplasmic reticulum] => L-Carnitine [endoplasmic reticulum] + gamma-linolenate [cytosol]
